Intramembrane proteolysis in cancer related signaling
Signaling Functions of Intramembrane Aspartyl-Proteases. Alkmini A. Papadopoulou, et al. Front Cardiovasc Med. 2020;7:591787. PMC7768045, F4

Intramembrane proteolysis in cancer related signaling. (A) Receptor tyrosine kinase, ErbB4 (green) is shedded by ADAM10 or 17 and is then cleaved by γ-secretase releasing ErbB4 ICD (E4ICD). The ICD includes the tyrosine kinase domain and can either get degraded by the proteasome or translocate to the nucleus. Increased nuclear translocation of E4ICD in breast cancer cells boosts transcription of genes related to survival and growth. (B) FKBP8 (blue) is a tail anchored type-II transmembrane protein in the ER and a physiological inhibitor of the mTORC pathway. SPP can directly cleave FKBP8 and increase of SPP expression by tumor cells can lead to strong reduction of FKBP8 levels and a strong activation of the mTORC pathway. Through its transcriptional functions, mTORC can increase transcription of genes boosting cell growth, migration and invasion of tumor cells. (C) Heme oxygenase-1 (HO-1) (pink) is a tail anchored enzyme located in the ER. HO-1 can be cleaved by SPP and the ICD released in the cytosol can translocate to the nucleus. Increased expression of SPP in tumor cells, results in increased nuclear HO-1 ICD, which boost tumor growth and survival.

Text mining of the figure suggests these Homo sapiens genes: ADAM10, ADAM17, FKBP8, ERBB4
